Possible Homo sapiens genes, matched automatically to the figure's text: TLR4, MYD88, TNF

Caption: Mechanism of aloperine on LPS-induced inflammation through autophagy and TLKR4/p38 MAPK/NFκB pathway, Alo can reduce inflammatory cytokine levels and maintain the integrity of the intestinal barrier through the TLR4/p38 MAPK/NF-κB signaling pathway and autophagy
Paper: Aloperine alleviates LPS-induced inflammation in bovine intestinal epithelial cells through autophagy and TLR4/p38 MAPK/NF-κB pathway. Panpan Tan, et al. BMC Vet Res. 2026;22(NA). PMC13032521, F8
Pathway figure: Aloperine alleviates LPS-induced inflammation in bovine intestinal epithelial cells through autophagy and TLR4/p38 MAPK/NFKB pathway
